Pathway figure: Exploration of Nutraceutical Potentials of Isorhapontigenin, Oxyresveratrol and Pterostilbene: A Metabolomic Approach
Paper: Exploration of Nutraceutical Potentials of Isorhapontigenin, Oxyresveratrol and Pterostilbene: A Metabolomic Approach. Yu Dai, et al. Int J Mol Sci. 2024 Oct;25(20). PMC11507072, F7

Caption: Metabolic pathway analysis in hepatic samples: (A) RES, (B) PTS, (C) OXY and (D) ISO
